EPB41L4A: innate immunity interactions
Curated in InnateDB. Organism: Homo sapiens.

- APP physically associates with EPB41L4A (physical association). protein array, PMID 21832049